Butanoylphosphate
KEGG compound C02527
Also called: Butanoyl phosphate

Properties
* Formula: C4H9O5P
* Exact mass: 168.0188
* Mol weight: 168.08

Reactions
* Butanoyl-CoA + Orthophosphate <=> CoA + Butanoylphosphate (R01174, EC 2.3.1.19)
* ATP + Butanoic acid <=> ADP + Butanoylphosphate (R01688, EC 2.7.2.7)

Pathways
* Butanoate metabolism (map00650)
* Metabolic pathways (map01100)

Cross-references
* PubChem: 5535
* ChEBI: 17260
* J-GLOBAL: J2.367.846B
